MNXR187578: mannosyl-oligosaccharide 1,2-alpha-mannosidase

Reaction: N(4)-(alpha-D-Man-(1->3)-[alpha-D-Man-(1->2)-alpha-D-Man-(1->3)-[alpha-D-Man-(1->2)-alpha-D-Man-(1->6)]-alpha-D-Man-(1->6)]-beta-D-Man-(1->4)-beta-D-GlcNAc-(1->4)-beta-D-GlcNAc)-L-Asn residue + H2O = beta-D-mannose + N(4)-(alpha-D-Man-(1->3)-[alpha-D-Man-(1->2)-alpha-D-Man-(1->3)-[alpha-D-Man-(1->6)]-alpha-D-Man-(1->6)]-beta-D-Man-(1->4)-beta-D-GlcNAc-(1->4)-beta-D-GlcNAc)-L-Asn residue
Mass and charge balanced.
Compounds:
- N(4)-(alpha-D-Man-(1->3)-[alpha-D-Man-(1->2)-alpha-D-Man-(1->3)-[alpha-D-Man-(1->2)-alpha-D-Man-(1->6)]-alpha-D-Man-(1->6)]-beta-D-Man-(1->4)-beta-D-GlcNAc-(1->4)-beta-D-GlcNAc)-L-Asn residue (MNXM62951; chebi:60640), C62H102N4O47*2, charge 0, SMILES [*]N[C@@H](CC(=O)N[C@@H]1O[C@H](CO)[C@@H](O[C@@H]2O[C@H](CO)[C@@H](O[C@@H]3O[C@H](CO[C@H]4O[C@H](CO[C@H]5O[C@H](CO)[C@@H](O)[C@H](O)[C@@H]5O[C@H]5O[C@H](CO)[C@@H](O)[C@H](O)[C@@H]5O)[C@@H](O)[C@H](O[C@H]5O[C@H](CO)[C@@H](O)[C@H](O)[C@@H]5O[C@H]5O[C@H](CO)[C@@H](O)[C@H](O)[C@@H]5O)[C@@H]4O)[C@@H](O)[C@H](O[C@H]4O[C@H](CO)[C@@H](O)[C@H](O)[C@@H]4O)[C@@H]3O)[C@H](O)[C@H]2NC(C)=O)[C@H](O)[C@H]1NC(C)=O)C([*])=O
- H2O (WATER; mnx:WATER), H2O, charge 0, SMILES [H]O[H]
- beta-D-mannose (MNXM731842; chebi:28563), C6H12O6, charge 0, SMILES OC[C@H]1O[C@@H](O)[C@@H](O)[C@@H](O)[C@@H]1O
- N(4)-(alpha-D-Man-(1->3)-[alpha-D-Man-(1->2)-alpha-D-Man-(1->3)-[alpha-D-Man-(1->6)]-alpha-D-Man-(1->6)]-beta-D-Man-(1->4)-beta-D-GlcNAc-(1->4)-beta-D-GlcNAc)-L-Asn residue (MNXM742296; chebi:139498), C56H92N4O42*2, charge 0, SMILES [*]N[C@@H](CC(=O)N[C@@H]1O[C@H](CO)[C@@H](O[C@@H]2O[C@H](CO)[C@@H](O[C@@H]3O[C@H](CO[C@H]4O[C@H](CO[C@H]5O[C@H](CO)[C@@H](O)[C@H](O)[C@@H]5O)[C@@H](O)[C@H](O[C@H]5O[C@H](CO)[C@@H](O)[C@H](O)[C@@H]5O[C@H]5O[C@H](CO)[C@@H](O)[C@H](O)[C@@H]5O)[C@@H]4O)[C@@H](O)[C@H](O[C@H]4O[C@H](CO)[C@@H](O)[C@H](O)[C@@H]4O)[C@@H]3O)[C@H](O)[C@H]2NC(C)=O)[C@H](O)[C@H]1NC(C)=O)C([*])=O
EC numbers: 3.2.1.113 (mannosyl-oligosaccharide 1,2-alpha-mannosidase)

The same reaction in each source database:
- MetaCyc RXN-18931: Man7(GlcNAc)2-[protein] (isomer 7A1,2B1,2) + H2O => Man6(GlcNAc)2-[protein] (isomer 6A1,2B2) + beta-D-mannopyranose
- ModelSEED rxn47678: H2O + Man7GlcNAc2-protein-A12B12 = beta-D-Mannose + Man6-GlcNAc2-protein-A12B2
